Target: COL26A1
Organism: Homo sapiens
Identifier: Q96A83
Protein name: Collagen alpha-1(XXVI) chain

Regulation collected from pathway and interaction resources:
Binding partners, no direction known: COL26A1 [HINT, HPRD; PMID 22847422, 23922814, 34487762, 12145293, 12221002]; TBP [HPRD, SPIKE; PMID 16713569]

Intercellular roles and location: ecm, extracellular, intracellular, ligand, secreted